OSX and miRNAs in tooth development
Organism: Homo sapiens. WikiPathways WP3971.
Classified as: signaling pathway pertinent to development; odontoblast; cementoblast

Role of Osx and certain miRNAs in tooth development. 

A – The role of Osx in dentinogenesis is shown by its regulation on Dspp. 

B – Osx regulates the differentiation of cementoblasts through Wnt-β-catenin pathway. 

C – Fine-tuning role of miRNA in tooth development.

Interactions (the order is not curated; it follows the arrows of the diagram):
1. let-7 miRNAs (MIRLET7A1, MIRLET7A2, MIRLET7C, MIRLET7D, MIRLET7E, MIRLET7F1, MIRLET7F2, MIRLET7G, MIRLET7I) -| DMP1
2. DMP1 -> DSPP
3. DSPP -> Odontoblast
4. Odontoblast -> Dentin
5. mir-29 miRNAs (MIR29C, MIR29A, MIR29B1, MIR29B2) -| KLF4
6. KLF4 -> DMP1
7. MIR143 -> MIR145
8. MIR145 -| KLF4
9. MIR145 -| OSX (SP7)
10. OSX (SP7) -> DSPP
11. OSX (SP7) -| (MIR204, MIR211)
12. OSX (SP7) -> DKK1
13. (MIR204, MIR211) -| SOST
14. (MIR204, MIR211) -| ALP (ALPL)
15. SOST -| TCF-1 (HNF1A):CTNNB1 complex
16. TCF-1 (HNF1A):CTNNB1 complex -| Cementoblast
17. Cementoblast -> Cementum
18. ALP (ALPL) -> Cementoblast
19. DKK1 -| TCF-1 (HNF1A):CTNNB1 complex
20. MIR338 -| RUNX2
21. RUNX2 -> OSX (SP7)
22. (MIR32, MIR586, MIR885) -| DSPP
23. MIR34A (MIR34AHG) -| (NOTCH1, NOTCH2, NOTCH3, NOTCH4)
24. MIR34A (MIR34AHG) -| BMP7
25. (NOTCH1, NOTCH2, NOTCH3, NOTCH4) -| DSPP
26. BMP7 -> DSPP
27. BMP7 <-> (NOTCH1, NOTCH2, NOTCH3, NOTCH4) (dashed line)
28. BMP7 -> ALP (ALPL)
29. Lithium chloride -> TCF-1 (HNF1A):CTNNB1 complex

Genes and proteins (37): MIR145, MIR29C, RUNX2, SP7, KLF4, DMP1, DSPP, BMP7, NOTCH1, NOTCH2, NOTCH3, NOTCH4, ALPL, DKK1, SOST, HNF1A, CTNNB1, MIR338, MIR32, MIR586, MIR885, MIR29A, MIR34AHG, MIRLET7A1, MIR143, MIR204, MIR211, MIRLET7A2, MIRLET7C, MIRLET7D, MIRLET7E, MIRLET7F1, MIRLET7F2, MIRLET7G, MIRLET7I, MIR29B1, MIR29B2

Metabolites: Lithium chloride

References:
- Wang C et al. (2016) Role of Osterix and MicroRNAs in Bone Formation and Tooth Development. Med Sci Monit. PMID 27543160